Thiamine Metabolism in Saccharomyces cerevisiae S288C
Subsystem of iND750, a genome-scale metabolic model of Saccharomyces cerevisiae S288C. It holds 14 reactions and 6 genes.

reaction | equation | compartment | EC | gene rule | PMID
AHMMPS: 4 amino 5 hydroxymethyl 2 methylpyrimidine synthetase | 5-amino-1-(5-phospho-D-ribosyl)imidazole + 2 H+ → 4-Amino-5-hydroxymethyl-2-methylpyrimidine + Glycolaldehyde + Phosphate | cytosol | - | - | -
HMPK1: Hydroxymethylpyrimidine kinase (ATP) | 4-Amino-5-hydroxymethyl-2-methylpyrimidine + ATP → 4-Amino-2-methyl-5-phosphomethylpyrimidine + ADP + H+ | cytosol | 2.7.1.49 | THI20 [YOL055C] or THI21 [YPL258C] or THI22 [YPR121W] | -
PMPK: Phosphomethylpyrimidine kinase | 4-Amino-2-methyl-5-phosphomethylpyrimidine + ATP → 2-Methyl-4-amino-5-hydroxymethylpyrimidine diphosphate + ADP | cytosol | 2.7.4.7 | THI21 [YPL258C] or THI20 [YOL055C] | -
TMPPP: Thiamine-phosphate diphosphorylase | 2-Methyl-4-amino-5-hydroxymethylpyrimidine diphosphate + 4-Methyl-5-(2-phosphoethyl)-thiazole + H+ → Diphosphate + Thiamin monophosphate | cytosol | 2.5.1.3 | THI6 [YPL214C] | -
THMP: Thiamin phosphatase | H2O + Thiamin monophosphate → Phosphate + Thiamin | cytosol | 3.1.3.2 | - | -
TMDPK: Thiamine diphosphokinase | ATP + Thiamin → AMP + H+ + Thiamine diphosphate | cytosol | 2.7.6.2 | THI80 [YOR143C] | -
TMDPPK: Thiamine diphosphate kinase | ATP + Thiamine diphosphate → ADP + Thiamin triphosphate | cytosol | 2.7.6.2, 2.7.4.15 | THI80 [YOR143C] | -
TMPK: Thiamine-phosphate kinase | ATP + Thiamin monophosphate ⇌ ADP + Thiamine diphosphate | cytosol | 2.7.4.16 | - | -
TMN: Thiaminase | H2O + Thiamin → 4-Amino-5-hydroxymethyl-2-methylpyrimidine + 4-Methyl-5-(2-hydroxyethyl)-thiazole + H+ | cytosol | 3.5.99.2 | - | -
HETZK: Hydroxyethylthiazole kinase | 4-Methyl-5-(2-hydroxyethyl)-thiazole + ATP → 4-Methyl-5-(2-phosphoethyl)-thiazole + ADP + H+ | cytosol | 2.7.1.50 | THI6 [YPL214C] | -
THMDPe: Thiamin diphosphatase  extracellular | 2 H2O + Thiamine diphosphate → H+ + 2 Phosphate + Thiamin | extracellular space | 3.1.3.2 | PHO3 [YBR092C] | -
THMPe: Thiamin phosphatase  extracellular | H2O + Thiamin monophosphate → Phosphate + Thiamin | extracellular space | 3.1.3.2 | PHO3 [YBR092C] | -
THZPSN1_SC: Thiazole phosphate synthesis  xylulose 5 phosphate   yeast specific | O Acetyl L homoserine + L-Cysteine + Glycine + H+ + D-Xylulose 5-phosphate → 4-Aminobutanoate + 4-Methyl-5-(2-phosphoethyl)-thiazole + Acetate + CO2 + 3 H2O + Ammonium + Pyruvate | cytosol | - | - | -
THZPSN2_SC: Thiazole phosphate synthesis  ribose 5 phosphate   yeast specifc | O Acetyl L homoserine + L-Cysteine + Glycine + H+ + Alpha-D-Ribose 5-phosphate → 4-Aminobutanoate + 4-Methyl-5-(2-phosphoethyl)-thiazole + Acetate + CO2 + 3 H2O + Ammonium + Pyruvate | cytosol | - | - | -

Genes: THI6, THI20, THI21, THI22, PHO3, THI80